Organism: Escherichia coli K-12 MG1655
Source: RegulonDB 14.5
Regulator type: regulator
Targets: 1 genes (0 activated, 1 repressed, 0 both)
Sequences: binding site in capitals, flanks in lower case

Regulated transcription units and genes:
- tnaA: tnaA, tryptophanase
    repressor, site cccttgatttGCCCTTCTGTAGCCATCACCAGAGCCAAACCGATTAGATTCAATGTGATCTATTTGTTTGCTATATCTTAATTTTGCCTTTTGCAAAGGTCATCTCTCGTTTATTTACTTGTTTTAGTAAATGATGGTGCTTGCATATATATCTGGCGAATTAATCGGTATAGCAGATGTAATATTCACAGGGATCACTGTAATTAAAATAAATGAAGGATTATGtaatggaaaa at -110.0 from the first gene; confirmed evidence (binding of purified proteins; inferred from expression pattern; site mutation). PMID 32123036

Regulon: RplD regulon
